A lipid-related gene of Homo sapiens (LIPID MAPS Proteome Database).

Summary: This gene encodes a prostaglandin transporter that is a member of the 12-membrane-spanning superfamily of transporters. The encoded protein may be involved in mediating the uptake and clearance of prostaglandins in numerous tissues. [provided by RefSeq, Dec 2011]
Disease: Hypertrophic osteoarthropathy, primary, autosomal recessive, 2 (PHOAR2) [MIM
Function: May mediate the release of newly synthesized prostaglandins from cells, the transepithelial transport of prostaglandins, and the clearance of prostaglandins from the circulation. Transports PGD2, as well as PGE1, PGE2 and PGF2A.
Similarity: Belongs to the organo anion transporter (TC 2.A.60) family.
Similarity: Contains 1 Kazal-like domain. {ECO
Subcellular Location: Cell membrane; Multi-pass membrane protein.
Tissue Specificity: Ubiquitous. Significant expression observed in ling, kidney, spleen, and heart.
Reactome pathways: SLC-mediated transmembrane transport; Transmembrane transport of small molecules; Transport of organic anions; Transport of vitamins, nucleosides, and related molecules
GO function: lipid transporter activity (TAS); prostaglandin transmembrane transporter activity (IEA)
GO process: lipid transport (TAS); sodium-independent organic anion transport (TAS); transmembrane transport (TAS)
GO component: integral component of plasma membrane (TAS); membrane (TAS); plasma membrane (TAS)
Domains: Kazal domain; Major facilitator superfamily domain; Organic anion transporter polypeptide OATP

This is SLCO2A1, solute carrier organic anion transporter family, member 2A1 (Homo sapiens).